Reaction: S-adenosyl-L-homocysteine (MNXM1102167) + 2-hydroxy-7-methoxy-5-methyl-1-naphthoate (MNXM145727) + H(+) (MNXM1) = S-adenosyl-L-methionine (MNXM1363767) + 2,7-dihydroxy-5-methyl-1-naphthoate (MNXM145723)
Mass and charge balanced.
Compounds:
- S-adenosyl-L-homocysteine (MNXM1102167; chebi:57856), C14H20N6O5S, charge 0, SMILES NC1=NC=NC2=C1N=CN2[C@@H]1O[C@H](CSCC[C@H]([NH3+])C(=O)[O-])[C@@H](O)[C@H]1O
- 2-hydroxy-7-methoxy-5-methyl-1-naphthoate (MNXM145727; chebi:78282), C13H11O4, charge -1, SMILES COC1=CC2=C(C=CC(O)=C2C(=O)[O-])C(C)=C1
- H(+) (MNXM1; mnx:PROTON), H, charge 1, SMILES [H+]
- S-adenosyl-L-methionine (MNXM1363767; chebi:59789), C15H23N6O5S, charge 1, SMILES C[S+](CC[C@H]([NH3+])C(=O)[O-])C[C@H]1O[C@@H](N2C=NC3=C2N=CN=C3N)[C@H](O)[C@@H]1O
- 2,7-dihydroxy-5-methyl-1-naphthoate (MNXM145723; chebi:78281), C12H9O4, charge -1, SMILES CC1=CC(O)=CC2=C1C=CC(O)=C2C(=O)[O-]

The same reaction in each source database:
- KEGG: S-Adenosyl-L-methionine + 2,7-Dihydroxy-5-methyl-1-naphthoate <=> S-Adenosyl-L-homocysteine + 2-Hydroxy-7-methoxy-5-methyl-1-naphthoate
- MetaCyc: S-adenosyl-L-methionine + 2,7-dihydroxy-5-methyl-1-naphthoate => S-adenosyl-L-homocysteine + 2-hydroxy-7-methoxy-5-methyl-1-naphthoate + H+
- Rhea: 2,7-dihydroxy-5-methyl-1-naphthoate + S-adenosyl-L-methionine = 2-hydroxy-7-methoxy-5-methyl-1-naphthoate + S-adenosyl-L-homocysteine + H(+)
- ModelSEED: S-Adenosyl-L-methionine + 2,7-dihydroxy-5-methyl-1-naphthoate = S-Adenosyl-homocysteine + H+ + 2-hydroxy-7-methoxy-5-methyl-1-naphthoate

Names: S-adenosyl-L-methionine:2,7-dihydroxy-5-methyl-1-naphthoate 7-O-methyltransferase; 2,7-dihydroxy-5-methyl-1-naphthoate 7-O-methyltransferase
EC numbers: 2.1.1.303 (2,7-dihydroxy-5-methyl-1-naphthoate 7-O-methyltransferase)
Source identifiers: KEGG R10963, MetaCyc RXN-15306, Rhea 41536, ModelSEED rxn44651
MetaNetX MNXR114270
